GAD1: innate immunity interactions
Curated in InnateDB. Organism: Homo sapiens.

DNMT1 interacts with GAD1 (physical association; GAD1 dna). chromatin immunoprecipitation assay, frontal lobe, PMID 28229923
MECP2 interacts with GAD1 (physical association; GAD1 dna). chromatin immunoprecipitation assay, frontal lobe, PMID 28229923